Protoheme biosynthesis in Salmonella paratyphi B (strain ATCC BAA-1250 / SPB7)

Class: Porphyrin-containing compound metabolism

Sub-pathway: protoheme from protoporphyrin-IX
Step 1 of 1: Ferrochelatase, gene hemH (SPAB_03079), UniProt A9MW82, EC 4.98.1.1
  heme b + 2 H(+) = protoporphyrin IX + Fe(2+) [RHEA:22584]
  Location: Cytoplasm
  Evidence for the pathway: by sequence model
